MNXR139849: reaction in the MetaNetX namespace

Reaction: 3'-demethylstaurosporine (MNXM3831) = O-Demethyl-N-demethyl-staurosporine (MNXM9939)
Not balanced or not checked.

The same reaction in each source database:
- KEGG R11129: O-Demethyl-N-demethyl-staurosporine <=> 3'-Demethylstaurosporine
